Automatic matches of the figure's words to Homo sapiens gene names (unchecked): G6PD, YY1, ELN, SRF, HDAC1, PAX7, POLA1, HDAC4

Caption: The Dys–Syn–nNOS pathway and miRNAs coordinate the muscle differentiation program. Dys–Syn–nNOS signaling regulates the epigenetic profile of muscle cells via nitrosylation of HDAC2 that influences gene expression by altering the acetylation status of histones. miR-221 and miR-222 share the same seed sequence and both target cell cycle inhibitors, p27 and p57. miR-222 also targets β1-Syn implying an impact on nNOS signaling. miR-31 temporally targets terminal differentiation genes including Dys. miR-1 and miR-133 are transcriptionally controlled by the nitrosylation state of HDAC2, which is regulated by nNOS. miR-133 targets SRF during proliferation, which in a self regulatory manner promotes expression of miR-133. miR-1 targets G6PD and HDAC4 during differentiation, and since HDAC4 regulates the transcription of muscle differentiation genes, Dys–Syn–nNOS signaling indirectly promotes differentiation. In a self-promoting regulatory loop, the expression of muscle differentiation genes results in miR-1 expression. miR-29 is also transcriptionally controlled by the nitrosylation state of HDAC2. Additional regulation of miR-29 comes from YY1, a member of NF-κB signaling. The skeletal muscle specific miRNA, miR-206 is also upregulated by muscle gene expression and aids in cell cycle inhibition by targeting DNA Pola1 and Pax7. Utrophin is another target of miR-206 providing another link between it and the DGC.
Paper: Dystrophin Orchestrates the Epigenetic Profile of Muscle Cells Via miRNAs. April K. Marrone, et al. Front Genet. 2011;2:64. PMC3268617, Figure 2
Pathway figure: Dys–Syn–nNOS pathway and miRNAs coordinate the muscle differentiation program
